Curated chemical-gene interactions, Comparative Toxicogenomics Database
Organism: organism not stated

The compound results in increased expression of mRNA:
- CXCL8, IL1B (PMID 24603311)

Interactions in context:
- Chloroquine inhibits the reaction [the compound results in increased expression of CXCL8 mRNA] (PMID 24603311)
- Colchicine promotes the reaction [the compound results in increased expression of CXCL8 mRNA] (PMID 24603311)
- Niacinamide inhibits the reaction [the compound results in increased expression of CXCL8 mRNA] (PMID 24603311)
- Sulfasalazine inhibits the reaction [the compound results in increased expression of CXCL8 mRNA] (PMID 24603311)
- Warfarin inhibits the reaction [the compound results in increased expression of CXCL8 mRNA] (PMID 24603311)
- Chloroquine inhibits the reaction [the compound results in increased expression of IL1B mRNA] (PMID 24603311)
- Colchicine promotes the reaction [the compound results in increased expression of IL1B mRNA] (PMID 24603311)
- Niacinamide inhibits the reaction [the compound results in increased expression of IL1B mRNA] (PMID 24603311)
- Sulfasalazine inhibits the reaction [the compound results in increased expression of IL1B mRNA] (PMID 24603311)
- Warfarin inhibits the reaction [the compound results in increased expression of IL1B mRNA] (PMID 24603311)

Compound: lipopolysaccharide, E. coli O26-B6 (MeSH C433788)
